Carbon fixation in photosynthetic organisms (ec00710)

Organism: Escherichia coli K-12 MG1655
Source: ECMDB

Proteins
Aspartate aminotransferase (aspC, b0928, P00509); Fructose-1,6-bisphosphatase class 1 (fbp, b4232, P0A993); Fructose-1,6-bisphosphatase class 2 (glpX, b3925, P0A9C9); Fructose-bisphosphate aldolase class 1 (fbaB, b2097, P0A991); Fructose-bisphosphate aldolase class 2 (fbaA, b2925, P0AB71); Glyceraldehyde-3-phosphate dehydrogenase A (gapA, b1779, P0A9B2); Malate dehydrogenase (mdh, b3236, P61889); NADP-dependent malic enzyme (maeB, b2463, P76558); Phosphoenolpyruvate carboxykinase [ATP] (pckA, b3403, P22259); Phosphoenolpyruvate carboxylase (ppc, b3956, P00864); Phosphoglycerate kinase (pgk, b2926, P0A799); Probable phosphoribulokinase (prkB, b3355, P0AEX5); Pyruvate kinase I (pykF, b1676, P0AD61); Pyruvate kinase II (pykA, b1854, P21599); Ribose-5-phosphate isomerase A (rpiA, b2914, P0A7Z0); Ribose-5-phosphate isomerase B (rpiB, b4090, P37351); Ribulose-phosphate 3-epimerase (rpe, b3386, P0AG07); Transketolase 1 (tktA, b2935, P27302); Transketolase 2 (tktB, b2465, P33570); Triosephosphate isomerase (tpiA, b3919, P0A858)

Metabolites
3-Phospho-D-glycerate; 3-phospho-D-glyceroyl phosphate; ADP; Adenosine triphosphate; Carbon dioxide; D-Glyceraldehyde 3-phosphate; D-Ribose-5-phosphate; D-Ribulose 1,5-bisphosphate; D-Ribulose 5-phosphate; D-Sedoheptulose 7-phosphate; Dihydroxyacetone phosphate; Fructose 1,6-bisphosphate; Fructose 6-phosphate; Hydrogen carbonate; Hydrogen ion; L-Aspartic acid; L-Glutamate; L-Malic acid; NAD; NADH; NADP; NADPH; Oxalacetic acid; Phosphate; Phosphoenolpyruvic acid; Pyruvic acid; Water; Xylulose 5-phosphate; alpha-Ketoglutarate

Reactions of these enzymes among the pathway's metabolites
1. Fructose 6-phosphate + Phosphate => Fructose 1,6-bisphosphate + Water; enzyme: Fructose-1,6-bisphosphatase class 1 (fbp), Fructose-1,6-bisphosphatase class 2 (glpX)
2. Fructose 1,6-bisphosphate <=> D-Glyceraldehyde 3-phosphate + Dihydroxyacetone phosphate; enzyme: Fructose-bisphosphate aldolase class 1 (fbaB), Fructose-bisphosphate aldolase class 2 (fbaA)
3. D-Glyceraldehyde 3-phosphate + Dihydroxyacetone phosphate => Fructose 1,6-bisphosphate; enzyme: Fructose-bisphosphate aldolase class 1 (fbaB), Fructose-bisphosphate aldolase class 2 (fbaA)
4. D-Glyceraldehyde 3-phosphate <=> Dihydroxyacetone phosphate; enzyme: Triosephosphate isomerase (tpiA)
5. L-Malic acid + NAD => Oxalacetic acid + NADH (PMID 22102590); enzyme: Malate dehydrogenase (mdh)
6. L-Malic acid + NADP => Carbon dioxide + NADPH + Pyruvic acid; enzyme: NADP-dependent malic enzyme (maeB)
7. Phosphoenolpyruvic acid + Adenosine diphosphate + Hydrogen ion + ADP => Adenosine triphosphate + Pyruvic acid; enzyme: Pyruvate kinase I (pykF), Pyruvate kinase II (pykA)
8. D-Ribose-5-phosphate => D-Ribulose 5-phosphate (PMID 22102590); enzyme: Ribose-5-phosphate isomerase A (rpiA), Ribose-5-phosphate isomerase B (rpiB)
9. D-Ribulose 5-phosphate => Xylulose 5-phosphate (PMID 22102590); enzyme: Ribulose-phosphate 3-epimerase (rpe)
10. Xylulose 5-phosphate + D-Ribose-5-phosphate <=> D-Sedoheptulose 7-phosphate + D-Glyceraldehyde 3-phosphate; enzyme: Transketolase 1 (tktA), Transketolase 2 (tktB)